Exercise-induced circadian regulation
Bos taurus pathway, WikiPathways WP3230
This pathway was inferred from Homo sapiens pathway WP410 with a 97.0% conversion rate.
Classified as: regulatory pathway

Human genes regulated in the diurnal comparison with orthologues that display circadian regulation in mouse heart and liver (Panda 2002, Storch 2002), and SCN (Panda 2002). The 608 significantly regulated (P < 0.05) hSkM genes identified in the diurnal comparison (0800 h and 2000 h) were subjected to an additional statistical filter of absolute fold change > 20% (n = 239) and linked to mouse circadianly regulated orthologues. This pathway represents the resultant 44 putative hSkM circadianly regulated genes; L, promoter for the light-responsive element; E, E-box (Clock/Bmal1 promoter). Orthologue information is denoted to the left of the gene boxes: mHrts and mLvrs, mouse orthologue was circadianly regulated as described  (Storch 2002) in mouse heart or liver, respectively; mLvrp and mSCNp, mouse orthologue was diurnally regulated as described (Panda 2002) in mouse liver or SCN, respectively.

Time- and exercise-dependent gene regulation in human skeletal muscle
Alexander C Zambon, Erin L McDearmon, Nathan Salomonis, Karen M Vranizan, Kirsten L Johansen, Deborah Adey, Joseph S Takahashi, Morris Schambelan, Bruce R Conklin
Genome Biology 4(10): R61
http://genomebiology.com/2003/4/10/R61
Published 25 September 2003

Interactions (the order is not curated; it follows the arrows of the diagram):
1. Cry1 -> CRY1
2. Cry2 -> CRY2
3. Per; Cry -| (ARNTL (BMAL1), CLOCK)
4. E-Box drives transcription or translation of Per1
5. Per1 -> PER1
6. E-Box drives transcription or translation of Per2
7. Per2 -> PER2

Also drawn, without a connecting line: HERPUD1; UCP3; PPP2CB; GSTM3; ERC2; UGP2; PSMA4; AZIN1; CLDN5; SUMO1; PIGF; PPP1R3C; TUBB3; GFRA1; BOLA-DMA; TAB2; HSPA8; QKI; DNAJA1; SUMO3; BTG1; GSTP1; EIF4G2; NCKAP1; TOB1; VAPA; MYF6; G0S2; FAM47E-STBD1; CEBPB; DAZAP2; NR1D2; IDI1; RBPMS; KLF9; H2B (H2BC15); ETV6; PURA; NCOA4; SF3A3; CBX3; ZFR

Genes and proteins (48): MYF6, KLF9, HERPUD1, SF3A3, CBX3, AZIN1, PSMA4, ZFR, SUMO1, H2BC15, PURA, CRY2, PER1, PER2, CRY1, PPP1R3C, CEBPB, PPP2CB, NCOA4, ETV6, ERC2, BOLA-DMA, HSPA8, DNAJA1, UCP3, GSTM3, UGP2, CLDN5, PIGF, TUBB3, GFRA1, TAB2, SUMO3, GSTP1, NCKAP1, VAPA, STBD1, DAZAP2, IDI1, TOB1, RBPMS, G0S2, BMAL1, NR1D2, CLOCK, BTG1, EIF4G2, QKI

Diagram labels: Protein Modification; Metabolism; mHrts Lvrsp; mHrts; mLvrp mSCNp; mLvrs; Structural/Cytoskeleton; mHrts mLvrs,p; mSCNp; mLvrs,p; Signaling; Chaperone; mHrts mLvrs; mHrts mLvrs, mSCNp; mLvrp; Other; Nucleus; Cell Cycle; mLvrs,p SCNp; Transcription; mHrts mLvrp; DNA/RNA Binding; mHrts mLvrs,p mSCNp
Notes on components:
- QKI: 95096 at (mouse)
References:
- Storch KF et al. (2002) Extensive and divergent circadian gene expression in liver and heart. Nature. PMID 11967526
- Panda S et al. (2002) Coordinated transcription of key pathways in the mouse by the circadian clock. Cell. PMID 12015981